eugenol and isoeugenol biosynthesis

Source: MetaCyc pathway diagram

Identifier: PWY-5859

Processes:
1. coniferyl alcohol + acetyl-CoA => coenzyme A + coniferyl acetate
   catalysed by: Atf1p [membrane]; coniferyl alcohol acetyltransferase / p-coumaryl alcohol acetyltransferase; coniferyl acohol acetyltransferase
2. NADPH + coniferyl acetate => acetate + eugenol + NADP+
   catalysed by: Cb-eugenol synthase; eugenol synthase (needs or is activated by Cu2+, 4-bromo-cinnamyl acetate) (inhibited by Zn2+); anol synthase (multifunctional) (inhibited by Fe2+, Cu2+, Zn2+); eugenol synthase
3. NADPH + coniferyl acetate => NADP+ + isoeugenol + acetate
   catalysed by: Cb-isoeugenol synthase; PhIGS1 (inhibited by Cu2+, Zn2+)
